MNXR177266: RXN-8620.c

Reaction: (3E,7E)-4,8,12-trimethyltrideca 1,3,7,11-tetraene (MNXM1363402) + NADP(+) (MNXM5) + but-3-en-2-one (MNXM7139) + 2 H2O (WATER) = H(+) (MNXM1) + O2 (MNXM735438) + NADPH (MNXM738702) + (6E,10E)-geranyllinalool (MNXM9468)
Mass and charge balanced.
Compounds:
- (3E,7E)-4,8,12-trimethyltrideca 1,3,7,11-tetraene (MNXM1363402; chebi:74322), C16H26, charge 0, SMILES C=C/C=C(\C)CC/C=C(\C)CCC=C(C)C
- NADP(+) (MNXM5; chebi:58349), C21H25N7O17P3, charge -3, SMILES NC(=O)C1=CC=C[N+]([C@@H]2O[C@H](COP(=O)([O-])OP(=O)([O-])OC[C@H]3O[C@@H](N4C=NC5=C4N=CN=C5N)[C@H](OP(=O)([O-])[O-])[C@@H]3O)[C@@H](O)[C@H]2O)=C1
- but-3-en-2-one (MNXM7139; chebi:48058), C4H6O, charge 0, SMILES C=CC(C)=O
- H2O (WATER; mnx:WATER), H2O, charge 0, SMILES [H]O[H]
- H(+) (MNXM1; mnx:PROTON), H, charge 1, SMILES [H+]
- O2 (MNXM735438; chebi:15379), O2, charge 0, SMILES O=O
- NADPH (MNXM738702; chebi:57783), C21H26N7O17P3, charge -4, SMILES NC(=O)C1=CN([C@@H]2O[C@H](COP(=O)([O-])OP(=O)([O-])OC[C@H]3O[C@@H](N4C=NC5=C4N=CN=C5N)[C@H](OP(=O)([O-])[O-])[C@@H]3O)[C@@H](O)[C@H]2O)C=CC1
- (6E,10E)-geranyllinalool (MNXM9468; chebi:74299), C20H34O, charge 0, SMILES C=CC(C)(O)CC/C=C(\C)CC/C=C(\C)CCC=C(C)C

The same reaction in each source database:
- ModelSEED rxn25038 (RXN-8620.c): NADPH + O2 + H+ + (E,E)-geranyllinalool = 2 H2O + NADP + 4,8,12-trimethyl-1,3,7,11-tridecatetraene + 1-buten-3-one
